ARF_TRANSCRIPTION_FACTOR_FAMILY
Arabidopsis thaliana, PlantGSEA

ARF Transcription Factor Family

Collection: other

Genes (21):
ARF1, ARF10, ARF11, ARF12, ARF13, ARF14, ARF15, ARF16, ARF17, ARF18, ARF19, ARF20, ARF21, ARF22, ARF23, ARF4, ARF6, ARF8, ETT, MP, NPH4
